Sibutramine
KEGG drug group DG00108

Class
  Gastrointestinal agent
  DG01705  Anoretic
  DG01704  Phenethylamine anorexic

Members
  D08513  Sibutramine (INN)
  D02571  Sibutramine hydrochloride (USP); Sibutramine hydrochloride hydrate (JAN)

Comment
  ATC code: A08AA10
